1,6-dinitropyrene
Danio rerio, Comparative Toxicogenomics Database, MeSH C033309

1,6-dinitropyrene results in increased expression of mRNA:
- cyp1a, cyp1b1, cyp1c1, cyp1c2 (PMID 28186253)

1,6-dinitropyrene results in increased expression of protein:
- cyp1a (PMID 29094189)

Effects on cell and tissue processes:
- [1,6-dinitropyrene affects larval development] which affects axis specification, in Body Regions (PMID 29094189)
- [1,6-dinitropyrene affects larval development] which affects caudal fin development, in Body Regions (PMID 29094189)
- 1,6-dinitropyrene affects embryo development, in Embryo, Nonmammalian (PMID 29094189)
- [1,6-dinitropyrene affects larval development] which affects eye development, in Body Regions (PMID 29094189)
- 1,6-dinitropyrene affects larval development, in Yolk Sac (PMID 29094189)
- 1,6-dinitropyrene affects larval development, in Jaw (PMID 29094189)
- 1,6-dinitropyrene affects larval development, in Body Regions (PMID 29094189)
- [1,6-dinitropyrene affects larval development] which affects pectoral fin development, in Body Regions (PMID 29094189)
- [1,6-dinitropyrene affects larval development] which affects pericardium development, in Body Regions (PMID 29094189)
- [1,6-dinitropyrene affects larval development] which affects somite development, in Body Regions (PMID 29094189)
- [1,6-dinitropyrene affects larval development] which affects thigmotaxis, in Body Regions (PMID 29094189)
- 1,6-dinitropyrene affects regulation of embryonic development, in Embryo, Nonmammalian (PMID 28186253)
